Organism: Blochmanniella floridana

Sub-pathway: glycine from L-serine
Step 1 of 1: Serine hydroxymethyltransferase, gene glyA (Bfl536), UniProt Q7VRR4, EC 2.1.2.1
  (6R)-5,10-methylene-5,6,7,8-tetrahydrofolate + glycine + H2O = (6S)-5,6,7,8-tetrahydrofolate + L-serine [RHEA:15481]
  Cofactors: pyridoxal 5'-phosphate
  Location: Cytoplasm
  Evidence for the pathway: by sequence model

Pathway: glycine biosynthesis (amino-acid biosynthesis) in Blochmanniella floridana.
